N-acetylneuraminate degradation in Escherichia coli O127:H6 (strain E2348/69 / EPEC)

Class: Amino-sugar metabolism

Sub-pathway: D-fructose 6-phosphate from N-acetylneuraminate
Step 1 of 5: N-acetylneuraminate lyase, gene nanA (E2348C_3497), UniProt B7UJV8, EC 4.1.3.3
  aceneuramate = aldehydo-N-acetyl-D-mannosamine + pyruvate [RHEA:23296]
  Location: Cytoplasm
  Function: Catalyzes the reversible aldol cleavage of N-acetylneuraminic acid (sialic acid; Neu5Ac) to form pyruvate and N-acetylmannosamine (ManNAc) via a Schiff base intermediate.
  Evidence for the pathway: by sequence model
Step 2 of 5: N-acetylmannosamine kinase, gene nanK (E2348C_3494), UniProt B7UJV5, EC 2.7.1.60
  an N-acyl-D-mannosamine + ATP = an N-acyl-D-mannosamine 6-phosphate + ADP + H(+) [RHEA:23832]
  Function: Catalyzes the phosphorylation of N-acetylmannosamine (ManNAc) to ManNAc-6-P.
  Evidence for the pathway: by sequence model
Step 3 of 5: N-acetylmannosamine-6-phosphate 2-epimerase, gene nanE (E2348C_3495), UniProt B7UJV6, EC 5.1.3.9
  an N-acyl-D-mannosamine 6-phosphate => an N-acyl-D-glucosamine 6-phosphate [RHEA:23932]
  aldehydo-N-acetyl-D-mannosamine 6-phosphate => N-acetyl-D-glucosamine 6-phosphate [RHEA:25257]
  Function: Epimerase involved in the degradation of sialic acid. Converts N-acetylmannosamine-6-phosphate (ManNAc-6-P) to N-acetylglucosamine-6-phosphate (GlcNAc-6-P).
  Evidence for the pathway: by sequence model
Step 5 of 5: Glucosamine-6-phosphate deaminase, gene nagB (E2348C_0560), UniProt B7UKV0, EC 3.5.99.6
  alpha-D-glucosamine 6-phosphate + H2O = beta-D-fructose 6-phosphate + NH4(+) [RHEA:12172]
  Regulation: Allosterically activated by N-acetylglucosamine 6-phosphate (GlcNAc6P).
  Evidence for the pathway: by sequence model
